Class: enzyme

Ligands:
- compound 18 [PMID: 38090813] (inhibitor, inhibition; pIC50 8.1; human; PMID 38090813)
- compound 7u [PMID: 24775305] (inhibitor, inhibition, selective; pIC50 9.1; human; PMID 24775305)

Target: legumain
Family: C13: Legumain
Genes: human LGMN; mouse Lgmn; rat Lgmn